Curated chemical-gene interactions, Comparative Toxicogenomics Database (part 1 of 24)
Organism: Homo sapiens

The compound results in decreased expression of mRNA:
- A1BG, AASS, ABCC4, ABHD14A, ABHD17B, ABRAXAS1, ACACA, ACACB, ACADSB, ACTN3, ACVR2B, ADA, ADA2, ADAM22, ADAMTS2, ADAT2, ADCY1, ADCY7, ADD2, ADGRG1, ADGRG2, ADGRL1, ADGRV1, ADORA1, ADSS1, AEBP2, AFDN-DT, AGBL2, AGO4, AHSA2P, AK5, AK7, ALDH1A2, ALDOC, ALG10B, ALMS1-IT1, ANAPC1, ANKHD1, ANKLE1, ANKRD35, ANKRD50, ANKRD6, ANKRD9, ANO5, AOX1, AP3S2, APBA2, APOM, ARFGEF3, ARHGAP19, ARHGAP22, ARHGAP45, ARHGEF25, ARHGEF26, ARHGEF4, ARHGEF9, ARK2C, ARL2, ARL6IP6, ARL9, ARMC8, ARMCX1, ARMH4, ARNT, ARRDC2, ARSG, ART5, ARX, AS3MT, ASH1L, ASIC1, ASIC2, ASMTL, ASPH, ASPHD1, ASPHD2, ASTN1, ATCAY, ATL3, ATP2A1-AS1, ATP6AP1L, ATP9A, ATXN3, AURKA, AUTS2, B3GAT1, B3GAT2, B3GLCT, B4GALT4, B9D1, BAG5, BAIAP2L1, BCL2L11, BCL6B, BCL7A, BCO1, BCOR, BEGAIN, BEND4, BEND5, BEST4, BEX1, BICD1, BICRAL, BIRC5, BLACAT1, BPTF, BRD3, BRWD1, BST2, BTBD8, BTG1, BTN3A1, BUB3, C11orf96, C14orf132, HDIP1, C1orf115, C1orf21, C1orf226, C1QTNF4, C22orf39, C2CD2, C2CD4C, C2orf15, C2orf68, C2orf80, C3orf70, C6orf141, C8orf34-AS1, C8orf88, C9orf40, CA4, CACNA1B, CACNA2D2, CACNB2, CALML4, CALN1, CAMK1D, CAMK2N1, CAMK2N2, CAMKMT, CAMKV, CAND1, CAND2, CAPN6, CARD8, CARF, CARHSP1, CASKIN1 (PMID 26272509)
- CAVIN3, CBX1, CBX5, CBX7, CCDC102A, CCDC121, CCDC136, CCDC171, CCDC177, CCDC181, CCDC183, CCDC74A, CCDC77, CCHCR1, CCKBR, CCM2L, CCNB2, CCNF, CCNG2, CCNT2, CCNYL1, CD200, CD40, CD93, CDA, CDC14A, CDC42EP5, CDC7, CDH2, CDH23, CDHR1, CDK19, CDK8, CDKL1, CDT1, CELF5, CELSR2, CELSR3, CEMIP2, CENPA, CENPF, CENPH, CEP57L1, CEP70, CFAP210, CFAP263, CFAP91, CFAP96, CFAP97, CHN1, CHRDL1, CHRNA3, CHRNA5, CHST6, CILP2, CIMAP1B, CIT, CKAP2, CLASP2, CLGN, CLMN, CLYBL, CMTM5, CNFN, CNKSR2, CNMD, CNOT4, CNPY3, CNRIP1, CNST, CNTLN, CNTN2, CNTNAP3, CNTNAP3P2, CNTRL, COL13A1, COL9A1, CPAMD8, CPSF6, CREB3L4, CRNDE, CRYBA4, CRYM, CSPG5, CSTF2T, CTDSP1, CTDSP2, CTDSPL2, CTNNBIP1, CTNND2, CUL3, CUTALP, CWC22, CXCL6, CXCR4, CYP27C1, CYREN, DAB1, DAZL, DCAF12L1, DCAF15, DCAF17, DCHS1, DCUN1D4, DCX, DDIT4L, DDX25, DDX5, DENND11, DENND1A, DENND1B, DGKI, DHRS11, DHRS12, DHRS2, DHX15, DICER1-AS1, DIPK1C, DKK1, DLGAP1, DLK1, DLL1, DLL3, DMRT3, DNAAF3, DNAJC24, DNMT3B, DNPH1, DOCK6, DOCK7, DORIP1, DPH6, DPPA4, DPY19L2P2, DPYSL3, DPYSL5, DRAXIN, DRD4, DSTYK, DTL, DTX1, DYDC2, E2F2, E2F3, ECHDC2, ECHDC3, ECPAS, EEF1AKMT2, EFHC2, EFNA2 (PMID 26272509)
- EFNA5, EFR3B, EFS, EGFL7, EHMT2, EID2B, EIF3E, EIF3J-DT, EIF4B, EIF4E3, EIF5A2, ELAPOR2, ELFN2, ELK4, ELOVL5, ELP4, EMILIN3, EML4, EMP2, EMSY, EMX2, EMX2OS, ENAH, ENHO, ENO2, ENO3, ENPP4, ENPP5, EPB41L1, EPHA4, EPHB1, EPHB2, EPHX2, EPHX3, ERAP1, ERBB2, ERICH1, ERV9-1, ESRG, ETV1, EVC2, EVL, EXD3, EYA2, EZH1, FABP7, FAM117A, FAM117B, FAM124A, FAM131B, FAM168A, ZBED8, FAM204A, FAM20C, FAM216A, FAM227B, RUMY1, SACK1D, FAR2P2, FBLN1, FBLN2, FBLN7, FBN3, FBXL13, FBXL14, FBXL20, FBXO17, FBXO5, FBXW4, FCF1, FDFT1, FEZ1, FEZF2, FGD4, FGF14, FGF14-AS2, FGF8, FGF9, FGFR4, FHL1, FHOD3, FIGNL1, FILIP1, FIP1L1, FJX1, FKBP1B, FKBP5, FLVCR1-DT, FNDC11, FNDC5, FOXG1, FOXH1, FOXO6, FRAT1, FRMD3, FRMD5, FRRS1L, FRZB, FSBP, FUBP1, FUT8, FUT8-AS1, FUT9, FXYD6, FZD2, FZD3, FZD5, FZD8, G2E3, G3BP1, GABPA, GABRA2, GABRA5, GAD1, GAD2, GAL, GALNT12, GALNT14, GALNT16, GALNT18, GALP, GARIN1B, GAS1, GASK1A, GATAD2B, GATM, GCNT1, GDAP1L1, GEM, GEMIN8, GFRA1, GFRA2, GINS3, GIT2, GJC1, GLCCI1, GLIS3, GLUD2, GLYATL1, GNAO1, GNAS-AS1, GNAZ, GNE, GNG2, GNG4, GNG7, GNG8, GNL3LP1, GPALPP1, GPC3 (PMID 26272509)
- GPCPD1, GPM6B, GPR153, GPR173, GPR176, GPR180, GPR19, GPR27, GPR63, GPRASP1, GPRASP2, GPRASP3, GPRC5B, GPX7, GRAMD1C, GRIA3, GRIK3, GRIN2A, GRM3, GRSF1, GSTM2, GTF2H1, GTF2IRD1, GUCA1A, GUCY1A1, H1-0, H1-3, H2AC6, H2BC21, H2BW4P, H4C11, HAPLN4, HAUS4, HAUS6, HCG11, HCP5, HDAC4, HDAC5, HDHD2, HECW2, HES1, HES5, HES6, HESX1, HHEX, HIBADH, HIF3A, HLA-DMB, HLA-DOA, HLA-DRA, HMGCR, HMGCS1, HNRNPD, HNRNPH1, HNRNPH3, HNRNPR, HNRNPU, HOMER2, HOPX, HS3ST3B1, HSD17B6, HSD17B8, HSF2, HTR2C, HTRA1, ICE2, IFIT1, IFITM1, IFT140, IFT57, IGLON5, IGSF21, IL1RAPL1, IMPDH2, INO80D, INSIG1, INTS6, IPO5, IQSEC1, IRAK1BP1, IREB2, IRX1, IST1, ITGA4, ITGB5, JADE1, JAK3, JAKMIP2-AS1, JAM2, JPH3, JPH4, ANOS1, KAT2B, KAT6A, KAT7, KBTBD11, KBTBD4, KBTBD7, KCNA5, KCNB1, KCNC1, KCND2, KCNG3, KCNH5, KCNJ12, KCNJ4, KCNK10, KCNK12, KCNN2, KCNN3, KCNQ1, KCNQ2, KCP, KDM2B, KDM4D, KDM7A, KIAA1549L, KICS2, KIF13A, KIF15, KIF21B, KIF26A, KIF2C, KIF5A, KIRREL2, KIZ, KLF11, KLF3-AS1, KLHL13, KLHL23, KLK10, KLK8, KMT2A, KMT5B, KNDC1, KNOP1, KSR2, L1TD1, LAGE3, LARGE2, LASP1NB, LCOR, LCTL, LDB2, LDHA, LDLR, LDLRAD3, LFNG, LGALS1, LGR4 (PMID 26272509)
- LHFPL4, LHX2, LHX9, LIM2, LINC00515, LINC00526, LINC00630, LINC00663, LINC00664, LINC01234, LINC01560, LINC02210, LINC03124, LINGO1, LMAN1, LMF1, LMO1, LMO2, LMO3, LMO4, LPAR1, LPAR3, LPAR4, LRIG1, LRP6, LRRC20, LRRC34, LRRC4C, LRRC55, LRRC8B, LRRTM4, LSAMP, LTA4H, MAB21L2, MACROD1, MACROD2, MAGI3, MAGOHB, MAILR, MAK, MALAT1, MAN1C1, MAOA, MAP2K6, MAP3K2, MAP3K7, MAP4K1, MAP6, MAP7, MAPK10, MARCHF3, MARK4, MATK, MCF2L, MCM2, MCM3AP-AS1, MCM5, MCM6, MCM7, MCPH1, MCUB, ME3, MED30, MEF2A, MEGF10, MEIOB, MEIOC, MELTF, MESP1, METTL21A, METTL9, MEX3B, MFAP3L, MFNG, MGARP, MGAT4A, MID1, MIF4GD, MIR210HG, MIR600HG, MIS18A, MIS18BP1, MLF1, MLLT10, MMAB, MMD, MMP16, MND1, MORN4, MPI, MPP2, MRC2, MSH6, MSI2, MSL1, MSL3, MT1M, MTA3, MTBP, MTPAP, MUC1, BLOC1S5, MUTYH, MVB12A, MYB, MYBL1, MYCL, MYEF2, MYLK, MYO3B, MYOZ1, MYT1, NAA80, NALF1, NALF2, NASP, ASPNAT, NAV1, NBDY, NCALD, NCAN, NCAPD2, NCAPH, NCK1, NCOA3, NCOA7, NDP, NDUFB1, NDUFC2-KCTD14, NEFH, NEIL2, NEK2, NEURL1B, NEXMIF, NF1, NFASC, NFATC4, NFIC, NFYB, NIFK-AS1, NKAIN1, NKAIN3, NKAPD1, NLGN3, NLRX1, NME4, NOS1, NOVA2, NPRL3, NPTX1 (PMID 26272509)
- NPTX2, NPTXR, NPY1R, NPY2R, NR2C2, NRARP, NRG1, NRG3, NRIP3, NRTN, NRXN2, NSD2, NSL1, NT5DC2, NUCKS1, NUFIP1, NUP210, NUSAP1, NYNRIN, OLA1, OLFM1, OLMALINC, OPLAH, ORM1, ORM2, OSBPL6, OTUD1, OTX2, OVOS2P, PABIR2, PADI3, PAFAH1B1, PAK1, PAK3, PAK5, PALD1, PAMR1, PAN2, PAPLN, PAPOLG, PAQR8, PAQR9, PARP16, PASK, PAX6, PAXIP1-DT, PBX1, PCDH18, PCGF2, PCM1, PCMTD1, PCOLCE2, PCSK1, PCSK9, PCYT1B, PDCD7, PDE10A, PDE5A, PDE7A, PDK1, PDK3, PDS5A, PER2, PER3, PEX2, PGAP1, PHTF2, PIERCE1, PIERCE2, PIK3AP1, PIK3R5, PIMREG, PINLYP, PIP4K2A, PIPOX, PITPNM3, PKDCC, PLAG1, PLCL2, PLEKHB1, PLEKHM3, PLLP, PLP1, PLPPR4, PLXNA4, PLXNC1, PMEL, PMEPA1, PMVK, PNCK, PNISR, PNMA8A, PNPLA3, PODXL2, POLD3, POLI, POU2F3, POU3F1, POU5F1B, POU5F1P3, PPFIA3, PPFIA4, PPIG, PPM1A, PPM1N, PPOX, PPP1R16A, PPP1R1A, PPP1R26, PPP1R3C, PPP1R3E, PPP1R9A, PPP2CA, PPP2R2B, PPP2R5E, PPP4R2, PPP4R3B, PRDM14, PRDM16, PREP, PREX2, PRIM2, PRIMA1, PRKAA2, PRKACB, PRKAG2-AS1, PRKCB, PRKG1, PRMT8, PROK2, PRORSD1P, PRPS1, PRPS2, PRR14L, PRRX1, PRSS23, PRUNE2, PSD3, PSIP1, PSMB8, PSMB9, PTBP2, PTCH1, PTGIS, PTGS1, PTK2, PTP4A3, PTPDC1, PTPN5, PTPRN2 (PMID 26272509)
- PTPRO, PTPRS, PTPRZ1, PTTG1, PTX3, PURB, PWAR5, PWWP2A, PXMP4, PXYLP1, PYGO1, RAB33A, RAB3C, RAB3IP, RAB6B, RAB8B, RACK1, RAD1, RAD54B, RAI2, RALGPS1, RASA2, RASA4, RASGEF1A, RASGEF1C, RASGRP1, RASSF10, RASSF8-AS1, RAX, RBAK, RBFOX3, RBM12, RBM12B, RBM24, RBM48, RBMX, RBP7, RCBTB2, RCOR2, RDM1, RECK, REEP6, REPS2, RET, RFLNA, RFLNB, RFX2, RGMA, RGMB, RGS17, RHBDL3, RHEBL1, RHNO1, RHOH, RHOU, RIMS3, RIMS4, RIPPLY3, RMI2, RMP64, RMST, RNASEH1, RNASEH2B, RND2, RNF125, RNF130, RNF135, RNF157, RNF175, ROBO1, ROBO2, ROBO3, ROR1, RPH3AL, RPL13A, RPL22, RPL31, RPL37, RPP25, RPRD1A, RPRD2, RPS15A, RRAGD, RRM1, RSBN1, RSF1, RSKR, RSPH9, RSPO2, RTN1, RTN4IP1, RTN4R, RUFY2, RWDD2A, RYR3, S100PBP, SAFB, SALL1, SALL2, SALL3, SALL4, SAMD13, SAMHD1, SCAF4, SCAMP1, SCAMP1-AS1, SCN7A, SCUBE2, SDHAF4, SEC14L5, SEC24B-AS1, SELENBP1, SELENOM, SELENOW, SEMA3G, SEMA4C, SEMA4D, SEMA5B, SEMA6B, SENP6, SEPTIN4, SEPTIN6, SERAC1, SERPINB1, SERPING1, SEZ6, SEZ6L, SEZ6L2, SFI1, SFMBT1, SFRP1, SFRP2, SGCB, SGO1, SGSM3, SH2D5, SH3GL2, SHANK3, SHISA2, SHISA6, SHISAL1, SIN3A, SINHCAF, SIX3, SIX3-AS1, SIX5, SKIDA1, SLAIN1, SLAIN2, SLC16A2 (PMID 26272509)
- SLC16A5, SLC16A9, SLC18A2, SLC1A2, SLC1A6, SLC25A21-AS1, SLC25A53, SLC35D4, SLC35E2A, SLC35F3, SLC35G1, SLC39A10, SLC3A1, SLC4A11, SLC4A8, SLC67A2, SLC6A11, SLC6A15, SLC6A8, SLC7A3, SLC8A2, SLC9B2, SLCO1A2, SLF1, SMAD2, SMAD4, SMC1A, SMIM17, SMOC1, SNCAIP, SNHG14, SNRK, SOAT1, SOBP, SOD2, SORCS1, SORCS2, SORL1, SOX11, SOX2, SOX21, SOX21-AS1, SOX2-OT, SOX3, SOX5, SOX6, SOX8, SP4, SP5, SP8, SPAG4, SPAG6, SPATA7, SPIN3, SPINK2, SPON1, SPON2, SPRED1, SQLE, SRCIN1, SREK1IP1, SRGAP3, SRSF12, SRSF3, SRSF5, SRSF7, SSBP2, SSTR2, SSX2IP, ST6GAL1, ST7L, ST8SIA2, STAR, STAT5A, STAT5B, STK32A, STK39, STOM, STON1, STOX1, STRBP, STXBP1, STYX, SUCLG2, SUV39H2, SYCE2, SYN2, SYNCRIP, SYNGR3, SYT13, SYT6, SYT9, TAC3, TAF1B, TAF4B, TAF5L, TAF8, TAF9B, TAFA5, TAOK1, TAPT1-AS1, TARDBP, TAS2R14, TASOR, TBC1D15, TBC1D30, TBC1D31, TBL1XR1, TCEA2, TCEAL2, TCEAL3, TCF3, TCFL5, TDRD3, TDRKH, TEF, TEKT2, TERF1, TESC, TESMIN, TET1, TEX15, TFDP2, TFRC, TGFBI, TGIF2, THAP9, THBS4, THEM4, THNSL1, THY1, TIAM2, TIGD7, TIMELESS, TINCR, TJP3, TLCD5, TLE3, TLE4, TLK2, TLL2, TMC7, TMCC3, TMCO5B, TMCO6, TMED8, TMEM108, TMEM121B, TMEM132E, TMEM150C (PMID 26272509)
- TMEM158, TMEM161B-DT, TMEM163, TMEM169, TMEM18, TMEM185B, TMEM209, TMEM218, TMEM221, TMEM231, TMEM35A, TMEM42, TMEM44, TMEM45A, TMEM52, TMEM74, TMPO, TMPO-AS1, TMTC4, TNFRSF19, TNNI3, TNNT1, TNRC6A, TNRC6C, TOB1-AS1, TOP2A, TOX2, TOX3, TPBG, TPD52, TPR, TRA2B, TRAF3IP2-AS1, TRAPPC11, TRAPPC6A, TRDMT1, TRERF1, TRIB1, TRIM14, TRIM16L, TRIM2, TRIM36, TRMT1L, TRPC4, TRPM4, TSFM, TSHZ2, TSPOAP1-AS1, TTF1, TTLL6, TTYH1, TTYH2, TUB, TUBGCP3, TUNAR, TVP23A, TWIST2, TXNDC16, TYSND1, UBE2D3, UBE2I, UBE2L6, UBE2QL1, UBE2V2, UBE3D, UBN2, UBR5, ULK4, UNC5A, UNG, UPK1A, URI1, USP13, USP2, USP44, USP47, USP49, VAMP1, VASH1, VCAM1, VPS37D, VSIG10L, VSNL1, VTI1A, VWDE, VWF, WASF3, WDFY1, WDFY3-AS2, WDHD1, WDR33, WDR35, WDR37, WDR54, WDR59, WDR76, WIPF1, WIPF3, WNT5B, WSCD1, WSCD2, XK, XPNPEP3, XYLT1, YLPM1, YPEL1, ZBTB10, ZBTB16, ZBTB24, ZBTB3, ZBTB6, ZBTB8B, ZC3H10, ZC3H13, ZC3H6, ZCCHC18, ZDBF2, ZEB1-AS1, ZEB2, ZFP1, ZFP14, ZFP28, ZFP30, ZFP37, ZFP69B, ZFP82, ZFP90, ZFR2, ZGRF1, ZHX1-C8orf76, ZIC2, ZIC5, ZIK1, ZMYM2, ZNF10, ZNF101, ZNF141, ZNF146, ZNF148, ZNF160, ZNF20, ZNF207, ZNF214, ZNF217, ZNF224, ZNF236, ZNF253, ZNF256, ZNF280A, ZNF280B (PMID 26272509)
- ZNF280C, ZNF287, ZNF334, ZNF382, ZNF385B, ZNF385C, ZNF385D, ZNF391, ZNF395, ZNF397, ZNF416, ZNF436-AS1, ZNF439, ZNF44, ZNF483, ZNF493, ZNF501, ZNF503, ZNF503-AS2, ZNF510, ZNF514, ZNF518A, ZNF518B, ZNF521, ZNF529, ZNF551, ZNF555, ZNF569, ZNF57, ZNF570, ZNF573, ZNF589, ZNF605, ZNF606, ZNF610, ZNF616, ZNF625, ZNF638, ZNF649, ZNF652, ZNF653, ZNF667-AS1, ZNF677, ZNF678, ZNF695, ZNF717, ZNF749, ZNF763, ZNF766, ZNF77, ZNF775, ZNF785, ZNF788P, ZNF826P, ZNF84, ZNF850, ZNF880, ZNF883, ZNF891, ZNF93, ZRANB3, ZSCAN10, ZSCAN30, ZSCAN31 (PMID 26272509)
- ASB6 (PMID 27188386)

The compound results in increased expression of mRNA:
- A2M, AAGAB, AAK1, ABAT, ABCA1, ABCA13, ABCB6, ABCD3, ABCG2, ABHD12, ABHD3, ABTB2, ACAA1, ACADL, ACE2, ACKR3, ACOX1, ACSL1, ACTA1, ACTA2, ACTG2, ACTN1, ADAM28, ADAM9, ADAMTS1, ADAMTS12, ADAMTS16, ADCY2, ADGRG6, ADGRL4, ADI1, ADM, AFAP1, AFAP1L1, AFF4, AFP, AGBL5, AGPAT3, AHNAK, AIFM2, AIG1, AJAP1, AK3, AK4, AKAP10, AKAP19, AKR1B10, AKR1C1, AKR1C2, AKR1C3, ALCAM, ALDH1A3, ALDH1L2, ALKAL2, ALPK2, ALX1, AMBP, AMIGO2, AMOT, AMOTL1, AMOTL2, ANGPT1, ANGPT2, ANK1, ANK3, ANKRD1, ANKRD22, ANKRD33B, ANKRD36B, ANKS1B, ANO6, ANTXR1, ANXA1, ANXA11, ANXA2, ANXA2P1, ANXA2P2, ANXA2P3, ANXA3, ANXA4, ANXA5, ANXA9, AP1S1, AP1S2, AP1S3, AP2B1, APLP2, APOA1, APOA2, APOLD1, AQP4-AS1, ARAP2, AREG, ARHGAP18, ARHGAP23, ARHGAP24, ARHGAP28, ARHGAP42, ARHGAP5-AS1, ARHGDIB, ARHGEF3, ARID3A, ARID5B, ARL8B, ARMCX3, ARRB1, ASAH1, ASB9, ASCC3, ASCL1, ASF1A, ASNS, ASXL3, ATF3, ATP10D, ATP11B, ATP1A1, ATP1B1, ATP5IF1, ATP6V1C1, ATP7B, ATP8B1, ATXN1, B2M, B3GALNT1, B4GALT1, BACE1, BACE2, BACH2, BAG2, BAG3, BAMBI, BANCR, BANK1, BAX, BAZ1A, BBS9, BCL11A, BCL2L1, BCL6, BEND6, BGN, BHLHE40, BHLHE41, BICC1, BID, BMP2, BMP4, BMP5, BMP7 (PMID 26272509)
- BMPR1B, BNC1, BOK, BPNT2, BTG2, BTG3, C12orf75, C19orf33, C19orf47, C1GALT1, C1orf210, C1S, CA10, CA13, CA8, CAB39L, CABYR, CACNA2D1, CADM2, CALB1, CALHM5, CALHM6, CAMK2D, CAPN2, CASP10, CASP8, CAST, CAV1, CAV2, CAVIN1, CC2D1B, CCDC126, CCDC13, CCDC50, CCDC68, CCDC69, CCN1, CCN2, CCND3, CD164, CD3D, CD44, CD58, CD59, CD63, CD99, CDC42EP2, CDH1, CDH10, CDH13, CDH18, CDH3, CDH6, CDH8, CDK6, CDKN1A, CDKN2A, CDKN2B, CDKN2D, CDON, CDS1, CEBPB, CEBPD, CEL, CENATAC, CEP85L, CFTR, CGA, CGN, CHKA, CHM, CHMP1B, CHMP3, CHMP4C, CHN2, CHST15, CHST9, CIMAP3, CLDN1, CLDN11, CLDN18, CLDN23, CLDN4, CLDN6, CLDN7, CLIC6, CLIP4, CLN3, CLN5, CLN8, CLTA, CLU, CNTN6, COBLL1, COL11A1, COL12A1, COL18A1, COL1A1, COL1A2, COL21A1, COL3A1, COL4A1, COL5A2, COL6A3, COL7A1, COL8A1, COLEC12, COMTD1, CORO2A, COTL1, CPE, CPEB2, CPEB4, CPM, CPNE8, CPT1A, CPVL, CPXM2, CREB5, CREG1, CRELD2, CREM, CRIM1, CRISPLD1, CROT, CSF1, CSF2RA, CSGALNACT1, CSRP1, CST1, CST3, CST4, CSTA, CTHRC1, CTNNB1, CTSB, CTSL, CTSV, CTTN, CUL5, CXCL14, CXCL5, CXXC5, CYB5A, CYB5R1, CYBRD1, CYP1B1, CYRIA, CYTH3, DAB2 (PMID 26272509)
- DACH2, DACT1, DDA1, DDAH1, DDIT3, DDR2, DENND2C, DENND4A, DEPP1, DFFA, DHRS3, DHRS7, DIRAS3, DISC1, DKK2, DKK3, DLC1, DLGAP1-AS1, DLX2, DLX3, DNAJC1, DNAJC6, DNER, DNM3, DOCK5, DOCK8, DOCK9, DPYD, DRAM1, DSC2, DSEL, DSP, DTNA, DTWD1, DUBR, DUOX2, DUSP1, DUSP10, DUSP14, DUSP3, DUSP5, DUSP6, DUSP8, DYNLT3, ECE1, EDIL3, EDNRA, EDNRB, EFCAB14, EFEMP1, EFNA1, EGF, EGFR, EHD1, EHD4, ELF1, ELF3, ELF4, ELF5, ELK3, ELL2, ELMO1, ELMOD2, ELOC, ELOVL1, ELOVL7, EME2, EMILIN2, ENDOD1, ENOX1, ENSA, ENTREP1, EOGT, EPAS1, EPB41L3, EPCAM, EPDR1, EPHA2, EPHA3, EPHX1, EPN3, EPS8L2, EPSTI1, ERICH5, ERP27, ERVMER61-1, ESRP1, ESRP2, ESYT2, ETFDH, ETNK1, ETS1, EVA1B, EXOC3, EXPH5, EZR, F13A1, F2RL2, F3, F5, FAM110B, FAM110C, FAM114A1, FAM13C, FAM169A, FAM181B, ZBED11, MIMS2, FAM219A, FAM241A, FAM43A, SACK1B, FAM89A, FAS, FBLIM1, FBLN5, FBN2, FBXL17, FECH, FER, FERMT1, FGB, FGD6, FGF12, FGF18, FGG, FIBIN, FILIP1L, FKBP14, FLI1, FLNA, FLNB, FLNC, FLRT2, FLT1, FN1, FNBP1, FNIP1, FOSL1, FOSL2, FOXA2, FOXC2, FOXL2, FOXP1, FRAS1, FREM1, FRMD6, FSTL1, FTH1, FTH1P5 (PMID 26272509)
- FTL, FZD10, G0S2, G6PD, GABARAPL1, GABBR1, GABRB3, GADD45A, GADD45B, GADD45G, GALE, GALNT3, GALR1, GAS6, GASK1B, GATA2, GATA3, GATA6, GBA1LP, GBE1, GCC2, GCLC, GCLM, GDF15, GDNF, GFPT1, GGCX, GHR, GJB2, GLA, GLIPR1, GLRX, GLRX2, GLS, GNA14, GNG11, GPAT3, GPC4, GPD1L, GPM6A, GPNMB, GPR137B, GPR155, GPR37, GPR39, GPR87, GPRC5A, GPX3, GRAMD2B, GREM1, GRHL2, GRHL3, GSR, GSTP1, GUCY1A2, GULP1, GXYLT2, GYG1, GYPC, HACD1, HACD4, HAPLN1, HBEGF, HCG18, HERPUD1, HHIPL2, HLA-B, HLA-C, HLA-G, HMOX1, HNMT, HPS1, HPSE, HS3ST1, HS3ST4, HS3ST5, HSBP1L1, HSPA4L, HSPB8, HTATIP2, ICAM3, ICOSLG, ID1, ID4, IDH3A, IDS, IER3, IER5L, IFFO2, IFIT3, IFRD1, IFT20, IGF2, IGF2R, IGFBP6, IGFBP7, IGSF11, IKBIP, IL11, IL13RA1, IL1R1, IL6, IL6R, IL6ST, INAFM2, INF2, INHBE, INPP1, INPP4B, INPP5D, INSM1, INTS11, IP6K3, IQGAP1, IRF2BP2, IRF6, IRF9, IRS1, IRX4, ISL1, ISL2, ISYNA1, ITGA1, ITGA8, ITGA9, ITGB8, ITIH5, ITM2A, ITM2B, ITM2C, ITPKB, ITPR2, ITPRID2, ITPRIPL2, JAK1, JAKMIP2, JMJD1C, JUN, KANK4, KATNBL1, KCNJ16, KCNJ2, KCNK1, KCNMB4, KCTD1, KCTD12, KDELR2, KDM4C, KDM6A, KDSR (PMID 26272509)
- KEAP1, KHDRBS1, KIAA0319, KIAA1217, KIDINS220, KIF1A, KIF26B, KIFC3, KITLG, KLF5, KLF6, KLF9, KLHDC7A, KLHL21, KLHL4, KLHL5, KLKB1, KPNA1, KRT17, KRT18, KRT19, KRT7, KRT8, KSR1, KTN1, KYNU, LACC1, LACTB, LAMA5, LAMB1, LAMC2, LAMP2, LAMP3, LAYN, LCP1, LEPR, LEPROT, LGALS3, LGALS8, LHFPL6, LIFR, LIG4, LIMA1, LIMCH1, LINC00261, LINC00458, LINC00472, LINC00475, LINC00597, LINC01003, LINC01088, LINC01128, LINC01139, LINC01208, LINC01963, LINC-PINT, LMBRD1, LMNA, LMO7, LNX1, LOX, LPAR6, LPP, LRCH1, LRP10, LRP11, LRRC28, LRRC69, LRRC8C, LRRFIP1, LUM, LY6K, LYN, LYPD1, LYPD6, LYPD6B, LZTS1, MACC1, MACF1, MAFB, MAFF, MAFG, MAFK, MAGI2-AS3, MAL2, MALT1, MAMDC2, MAML2, MAN1A1, MAN1A2, MAN2B2, MAP1A, MAP1B, MAP2, MAP3K14, MAP3K20, MAP3K5, MAP3K8, MAP4, MARVELD3, MAST4, MBD2, MBNL1, MBNL2, MBNL3, MBOAT1, MBP, MCAM, MCC, MCFD2, MCOLN3, MCTP1, MDFIC, MDM2, ME1, MED13L, MEF2C, MEGF6, MEIS2, MEOX1, MET, METRNL, METTL8, MFAP5, MFSD6, MGAT4B, MGLL, MGST2, MICALL1, MIDEAS, MIGA1, MIR100HG, MIR181A2HG, MIR205HG, MIR21, MIR22HG, MIR31HG, MIR3682, MITF, MLLT11, MLPH, MMP14, MMP2, MMRN1, MORC4, MOSPD1, MPC1, MPC2, MPP1, MPZL1 (PMID 26272509)
- MPZL2, MPZL3, MRGPRF, MRPL4, MRS2, MSX1, MSX2, MT1E, MT1F, MT1G, MT1H, MT1HL1, MT1X, MT2A, MTDH, MTHFD2L, MTMR11, MUC15, MUC19, MXD1, MXRA5, MYCT1, MYL12B, MYL7, MYL9, MYLK3, MYO10, MYO1D, MYO5C, MYOCD, MYOF, MYRFL, N4BP2L2, NABP1, NADSYN1, NAGK, NAT1, NAV2, NCLN, MT-ND4, NDFIP1, NDFIP2, NDRG1, NDST4, NDUFAF8, NEAT1, NECTIN4, NEDD4, NEDD4L, NEDD9, NEFL, NEFM, NEK6, NEXN, NFAT5, NFE2L2, NFIB, NFKBIZ, NHSL1, NIBAN1, NIBAN2, NIPAL1, NIPAL2, NME1, NME8, NMRK1, NNMT, NOCT, NOG, NPAS3, NPC2, NPFFR2, NPPB, NPR3, NPY, NQO1, NQO2, NR0B1, NR2C1, NR2F1, NR3C1, NRIP1, NRK, NRP1, NRP2, NT5C2, NT5E, NTRK2, NXPE3, NXPH2, OCIAD2, OGFRL1, OLFML1, ONECUT2, ORMDL2, OSBPL10, OSBPL3, OSMR, OSR1, OSTF1, OSTM1, OTUD7B, OVOL1, OVOL2, P3H2, PAG1, PAGE4, PAK6, PALLD, PALM2AKAP2, PANX2, PAPPA, PARM1, PARVA, PATJ, PAWR, PAX3, PCDH10, PCDH20, PCDH7, PCDH9, PCDHAC2, PCGF5, PCLO, PDE1A, PDE3A, PDE4D, PDE4DIP, PDGFB, PDGFC, PDGFRA, PDLIM1, PDLIM3, PDPN, PEA15, PEAR1, PELI1, PELO, PERP, PFKP, PGM2, PHACTR2, PHLDA1, PHLDA2, PHLDA3, PI15, PIDD1, PIEZO2, PINK1-AS, PIP4P2 (PMID 26272509)
- PIR, PITX2, PKM, PKP2, PLA2G4A, PLAGL1, PLAU, PLCE1, PLCXD3, PLD1, PLD3, PLEKHA2, PLEKHA8, PLEKHG1, PLK2, PLOD2, PLS3, PLSCR1, PLXNA2, PMAIP1, POLH, POSTN, PPARGC1A, PPFIBP2, PPIB, PPIC, PPL, PPM1D, PPM1H, PPM1K, PPME1, PPP1R3D, PPP3CC, PRAG1, PRDM1, PRDX1, PRICKLE1, PRICKLE2, PRKACA, PRKAG2, PRKCA, PRKCH, PRKXP1, PRNP, PROM1, PROS1, PROSER2, PROX1, PRR16, PRRG1, PRSS12, PRSS2, PRSS8, PSMD7, PSME4, PSMG4, PSTPIP2, PTAR1, PTCHD4, PTGER4, PTGR1, PTPRE, PTPRM, PVT1, PWWP2B, PWWP3B, PXDC1, PXN, PYCARD, PYROXD1, QRFPR, RAB11FIP1, RAB13, RAB17, RAB20, RAB30, RAB31, RAB6A, RAB7A, RABGGTB, RAD51C, RAP2B, RARB, RASEF, RASGRF2, RASL11B, RASSF6, RBFA, RBFOX1, RBM20, RBM43, RBM47, RBMS3, RBP1, RCAN1, RDH10, REEP5, RELN, RETREG1, RETREG2, REV1, REV3L, REXO2, RFK, RGCC, RGS20, RGS5, RGS7, RGS9, RHBDF1, RHOB, RHOBTB3, RHOC, RHOJ, RHOQ, RIOX2, RIPOR2, RLIG1, RNASE1, RND3, RNF128, RNF144B, RNF217, RNFT1, RPL27A, RPRM, RPS24, RPS27L, RPS6KA2, RRAGC, RRM2B, RRN3P3, RTL5, RTN4, RUBCNL, RUNX1T1, RUNX2, S100A10, S100A11, S100A11P1, S100A14, S100A6, SAMD4A, SAMD5, SAR1B, SAT1, SBF2, SC5D, SCIN, SCN2A (PMID 26272509)
- SDC2, SDC4, SEC24D, SEC31A, SEC61A1, SELENOI, SELENOP, SEMA3C, SEMA3E, SEPTIN11, SERPINB2, SERPINB6, SERPINB9, SERPINE1, SERPINI1, SERTAD2, SESN2, SETD7, SFMBT2, SFN, SFRP4, SFXN3, SFXN5, SGK1, SGK3, SGMS1, SH2D4A, SH3BP5, SH3GLB1, SH3YL1, SHB, SHC1, SHISA9, SHTN1, SIK2, SIPA1L2, SIX1, SKAP2, SLC13A4, SLC16A4, SLC16A7, SLC1A1, SLC1A4, SLC22A15, SLC22A23, SLC25A12, SLC25A16, SLC25A20, SLC2A1, SLC2A12, SLC2A13, SLC2A3, SLC30A1, SLC30A10, SLC30A4, SLC31A1, SLC35B3, SLC35D1, SLC35F2, SLC35F6, SLC35G2, SLC38A10, SLC38A6, SLC39A8, SLC3A2, SLC40A1, SLC44A3, SLC46A1, SLC46A3, SLC5A3, SLC7A11, SLC7A2, SLC7A5, SLC7A6, SLC9D1, SLCO4C1, SLFN12, SLFN5, SLIT2, SLIT3, SLITRK3, SMAD9, SMAGP, SMARCA2, SMOC2, SMPDL3A, SMYD2, SNAI2, SNHG12, SNX18, SNX18P19, SOCS2, SOCS3, SORBS2, SP6, SPAG1, SPANXC, SPARC, SPATA18, SPATS2L, SPCS3, SPHK1, SPOCK3, SPP1, SPPL2A, SPRY4, SPSB4, SPTLC3, SPX, SQSTM1, SRPX2, SRXN1, SSPN, SSR1, SSX1, SSX2, SSX4, ST14, ST20-AS1, ST3GAL1, ST6GALNAC1, ST6GALNAC2, ST7, ST8SIA4, STAM2, STAP2, STAT1, STC2, STEAP1, STEAP1B, STEAP3, STK17A, STOML3, STON2, STRN, STS, STX3, STXBP5, STXBP6, STYK1, SULF2, SULT1A1, SULT1A2, SULT1C2, SULT1C4, SV2C, SVEP1, SVIL, SVIP, SYBU (PMID 26272509)
- SYK, SYNE1, SYNGR1, SYNJ2, SYNM, SYTL5, TAC1, TACC1, TACSTD2, TAF13, TAGLN, TAGLN2, TANC1, TANC2, TAOK3, TAX1BP3, TBC1D2, TCAIM, TCEAL7, TCEAL9, TCERG1L, TCIM, TDRP, TENM1, TENM2, TENT5C, TES, TEX264, TFAP2A, TFPI, TFPI2, TGFB1I1, THBD, THBS1, THBS2, THRB, THSD7A, THUMPD3, TIFA, TIGAR, TIMP2, TIMP3, TJP2, TKT, TLR4, TM2D3, TM4SF1, TM4SF18, TM7SF3, TMBIM6, TMC5, TMC6, TMED5, TMEFF2, TMEM117, TMEM120A, TMEM132B, TMEM144, TMEM154, TMEM200C, CDC50B, TMEM40, TMF1, TMOD3, TMPRSS2, TMT1A, TMTC3, TNFAIP2, TNFAIP6, TNFRSF10A, TNFRSF10B, TNFRSF10C, TNFRSF10D, TNFRSF11B, TNFRSF12A, TNFRSF21, TNFSF15, TNFSF9, TNIK, TNNT2, TNPO1, TOX4, TP53I3, TP53TG1, TPCN2, TPD52L1, TPK1, TPM1, TPP1, TRADD, TRAK2, TRAM2, TRBC1, TRBV5-4, TRG-AS1, TRHDE, TRIB3, TRIM38, TRIM5, TRIM6, TRIM62, TRIM69, TRIML2, TRIO, TRIP6, TRMO, TRNP1, TRPS1, TSC22D2, TSHZ1, TSLP, TSPAN4, TTC9, TTR, TUBB2A, TUBB6, TWIST1, TXN, TXNRD1, UBD, UBE2Q2, UCHL1, UCHL3, UFD1, UFM1, UGCG, USP15, USP25, USP28, USP43, UTP25, UTRN, VAMP5, VAMP7, VAMP8, VANGL1, VAV3, VGLL1, VGLL3, VHRT, VIM, VLDLR, VPS53, VTCN1, VWCE, WARS1, WDFY3, WDR1, WFDC2, WFDC21P (PMID 26272509)
- WHAMM, WLS, WNT2B, WNT3, WNT5A, WNT6, WWC1, WWTR1, XAGE2, XIST, XKR4, YAP1, YARS1, YBX3, YKT6, ZBTB1, ZBTB44, ZDHHC13, ZFHX3, ZFP36, ZFPM2, ZMAT3, ZNF561, ZNF600, ZNF703, ZNF750, ZNRF3 (PMID 26272509)

The compound affects the expression of mRNA:
- CALD1, EPB41L5, FBXO9, GNAS, GPATCH2, RAB18, SHC3, STAU2 (PMID 26272509)

The compound results in decreased activity of protein:
- CASP3 (PMID 26272509)
- TGFB1 (PMID 31652400)

The compound results in increased secretion of protein:
- HAVCR1 (PMID 31686351)

The compound affects the activity of protein:
- TP53 (PMID 35435491)

Interactions in context:
- [NOG protein co-treated with the compound co-treated with dorsomorphin co-treated with 4-(5-benzo(1,3)dioxol-5-yl-4-pyridin-2-yl-1H-imidazol-2-yl)benzamide] results in decreased expression of A1BG mRNA (PMID 27188386)
- [NOG protein co-treated with the compound co-treated with dorsomorphin co-treated with 4-(5-benzo(1,3)dioxol-5-yl-4-pyridin-2-yl-1H-imidazol-2-yl)benzamide] results in increased expression of A2M mRNA (PMID 27188386)
- [NOG protein co-treated with the compound co-treated with dorsomorphin co-treated with 4-(5-benzo(1,3)dioxol-5-yl-4-pyridin-2-yl-1H-imidazol-2-yl)benzamide] results in increased expression of AAGAB mRNA (PMID 27188386)
- [NOG protein co-treated with the compound co-treated with dorsomorphin co-treated with 4-(5-benzo(1,3)dioxol-5-yl-4-pyridin-2-yl-1H-imidazol-2-yl)benzamide] results in increased expression of AAK1 mRNA (PMID 27188386)
- [NOG protein co-treated with the compound co-treated with dorsomorphin co-treated with 4-(5-benzo(1,3)dioxol-5-yl-4-pyridin-2-yl-1H-imidazol-2-yl)benzamide] results in decreased expression of AASS mRNA (PMID 27188386)
- [NOG protein co-treated with the compound co-treated with dorsomorphin co-treated with 4-(5-benzo(1,3)dioxol-5-yl-4-pyridin-2-yl-1H-imidazol-2-yl)benzamide] results in increased expression of ABAT mRNA (PMID 27188386)
- [NOG protein co-treated with the compound co-treated with dorsomorphin co-treated with 4-(5-benzo(1,3)dioxol-5-yl-4-pyridin-2-yl-1H-imidazol-2-yl)benzamide] results in increased expression of ABCA1 mRNA (PMID 27188386)
- [NOG protein co-treated with the compound co-treated with dorsomorphin co-treated with 4-(5-benzo(1,3)dioxol-5-yl-4-pyridin-2-yl-1H-imidazol-2-yl)benzamide] results in increased expression of ABCA13 mRNA (PMID 27188386)
- [NOG protein co-treated with the compound co-treated with dorsomorphin co-treated with 4-(5-benzo(1,3)dioxol-5-yl-4-pyridin-2-yl-1H-imidazol-2-yl)benzamide] results in increased expression of ABCB6 mRNA (PMID 27188386)
- [NOG protein co-treated with the compound co-treated with dorsomorphin co-treated with 4-(5-benzo(1,3)dioxol-5-yl-4-pyridin-2-yl-1H-imidazol-2-yl)benzamide] results in decreased expression of ABCC4 mRNA (PMID 27188386)
- [NOG protein co-treated with the compound co-treated with dorsomorphin co-treated with 4-(5-benzo(1,3)dioxol-5-yl-4-pyridin-2-yl-1H-imidazol-2-yl)benzamide] results in increased expression of ABCD3 mRNA (PMID 27188386)
- [NOG protein co-treated with the compound co-treated with dorsomorphin co-treated with 4-(5-benzo(1,3)dioxol-5-yl-4-pyridin-2-yl-1H-imidazol-2-yl)benzamide] results in increased expression of ABCG2 mRNA (PMID 27188386)
- [NOG protein co-treated with the compound co-treated with dorsomorphin co-treated with 4-(5-benzo(1,3)dioxol-5-yl-4-pyridin-2-yl-1H-imidazol-2-yl)benzamide] results in increased expression of ABHD12 mRNA (PMID 27188386)
- [NOG protein co-treated with the compound co-treated with dorsomorphin co-treated with 4-(5-benzo(1,3)dioxol-5-yl-4-pyridin-2-yl-1H-imidazol-2-yl)benzamide] results in decreased expression of ABHD14A mRNA (PMID 27188386)
- [NOG protein co-treated with the compound co-treated with dorsomorphin co-treated with 4-(5-benzo(1,3)dioxol-5-yl-4-pyridin-2-yl-1H-imidazol-2-yl)benzamide] results in decreased expression of ABHD17B mRNA (PMID 27188386)
- [NOG protein co-treated with the compound co-treated with dorsomorphin co-treated with 4-(5-benzo(1,3)dioxol-5-yl-4-pyridin-2-yl-1H-imidazol-2-yl)benzamide] results in increased expression of ABHD3 mRNA (PMID 27188386)
- [NOG protein co-treated with the compound co-treated with dorsomorphin co-treated with 4-(5-benzo(1,3)dioxol-5-yl-4-pyridin-2-yl-1H-imidazol-2-yl)benzamide] results in decreased expression of ABHD6 mRNA (PMID 27188386)
- [NOG protein co-treated with the compound co-treated with dorsomorphin co-treated with 4-(5-benzo(1,3)dioxol-5-yl-4-pyridin-2-yl-1H-imidazol-2-yl)benzamide] results in decreased expression of ABL2 mRNA (PMID 27188386)
- [NOG protein co-treated with the compound co-treated with dorsomorphin co-treated with 4-(5-benzo(1,3)dioxol-5-yl-4-pyridin-2-yl-1H-imidazol-2-yl)benzamide] results in decreased expression of ABRAXAS1 mRNA (PMID 27188386)
- [NOG protein co-treated with the compound co-treated with dorsomorphin co-treated with 4-(5-benzo(1,3)dioxol-5-yl-4-pyridin-2-yl-1H-imidazol-2-yl)benzamide] results in increased expression of ABTB2 mRNA (PMID 27188386)
- [NOG protein co-treated with the compound co-treated with dorsomorphin co-treated with 4-(5-benzo(1,3)dioxol-5-yl-4-pyridin-2-yl-1H-imidazol-2-yl)benzamide] results in increased expression of ACAA1 mRNA (PMID 27188386)
- [NOG protein co-treated with the compound co-treated with dorsomorphin co-treated with 4-(5-benzo(1,3)dioxol-5-yl-4-pyridin-2-yl-1H-imidazol-2-yl)benzamide] results in decreased expression of ACACA mRNA (PMID 27188386)
- [NOG protein co-treated with the compound co-treated with dorsomorphin co-treated with 4-(5-benzo(1,3)dioxol-5-yl-4-pyridin-2-yl-1H-imidazol-2-yl)benzamide] results in decreased expression of ACACB mRNA (PMID 27188386)
- [NOG protein co-treated with the compound co-treated with dorsomorphin co-treated with 4-(5-benzo(1,3)dioxol-5-yl-4-pyridin-2-yl-1H-imidazol-2-yl)benzamide] results in increased expression of ACADL mRNA (PMID 27188386)
- [NOG protein co-treated with the compound co-treated with dorsomorphin co-treated with 4-(5-benzo(1,3)dioxol-5-yl-4-pyridin-2-yl-1H-imidazol-2-yl)benzamide] results in decreased expression of ACADSB mRNA (PMID 27188386)
- [NOG protein co-treated with the compound co-treated with dorsomorphin co-treated with 4-(5-benzo(1,3)dioxol-5-yl-4-pyridin-2-yl-1H-imidazol-2-yl)benzamide] results in increased expression of ACE2 mRNA (PMID 27188386)
- [NOG protein co-treated with the compound co-treated with dorsomorphin co-treated with 4-(5-benzo(1,3)dioxol-5-yl-4-pyridin-2-yl-1H-imidazol-2-yl)benzamide] results in increased expression of ACKR3 mRNA (PMID 27188386)
- [NOG protein co-treated with the compound co-treated with dorsomorphin co-treated with 4-(5-benzo(1,3)dioxol-5-yl-4-pyridin-2-yl-1H-imidazol-2-yl)benzamide] results in increased expression of ACOX1 mRNA (PMID 27188386)
- [NOG protein co-treated with the compound co-treated with dorsomorphin co-treated with 4-(5-benzo(1,3)dioxol-5-yl-4-pyridin-2-yl-1H-imidazol-2-yl)benzamide] results in increased expression of ACSL1 mRNA (PMID 27188386)
- [NOG protein co-treated with the compound co-treated with dorsomorphin co-treated with 4-(5-benzo(1,3)dioxol-5-yl-4-pyridin-2-yl-1H-imidazol-2-yl)benzamide] results in decreased expression of ACSM3 mRNA (PMID 27188386)
- [NOG protein co-treated with the compound co-treated with dorsomorphin co-treated with 4-(5-benzo(1,3)dioxol-5-yl-4-pyridin-2-yl-1H-imidazol-2-yl)benzamide] results in increased expression of ACTA1 mRNA (PMID 27188386)
- [NOG protein co-treated with the compound co-treated with dorsomorphin co-treated with 4-(5-benzo(1,3)dioxol-5-yl-4-pyridin-2-yl-1H-imidazol-2-yl)benzamide] results in increased expression of ACTA2 mRNA (PMID 27188386)
- [NOG protein co-treated with the compound co-treated with dorsomorphin co-treated with 4-(5-benzo(1,3)dioxol-5-yl-4-pyridin-2-yl-1H-imidazol-2-yl)benzamide] results in increased expression of ACTG2 mRNA (PMID 27188386)
- [NOG protein co-treated with the compound co-treated with dorsomorphin co-treated with 4-(5-benzo(1,3)dioxol-5-yl-4-pyridin-2-yl-1H-imidazol-2-yl)benzamide] results in decreased expression of ACTMAP mRNA (PMID 27188386)

Compound: Phenylmercuric Acetate (MeSH D010662)
